Curated chemical-gene interactions, Comparative Toxicogenomics Database
Organism: Homo sapiens

The compound results in decreased activity of protein:
- CYP1A1, CYP1A2, CYP2C9, SULT1A1 (PMID 27633141)
- CYP2C19, CYP2D6 (PMID 33438235)
- NFKB1, RELA (PMID 21457705)
- ALKBH2 (PMID 31088072)

The compound results in decreased expression of protein:
- EGF, ERBB2, HIF1A, PTGS2, VEGFA (PMID 21457705)
- BECN1, CASP3, CASP9 (PMID 31436023)

The compound results in increased expression of protein:
- BAX, SQSTM1, TNF, TRADD, TRAF1 (PMID 31436023)

The compound affects the localization of protein:
- NFKB1, RELA (PMID 21457705)

The compound results in increased cleavage of protein:
- CASP8 (PMID 31436023)

The compound results in decreased susceptibility to protein:
- VEGFA (PMID 21457705)

Interactions in context:
- Enzymes and Coenzymes inhibits the reaction [the compound promotes the reaction [ABCB11 protein results in increased transport of Taurodeoxycholic Acid]] (PMID 35101544)
- the compound metabolite inhibits the reaction [ABCB11 protein results in increased transport of Taurodeoxycholic Acid] (PMID 35101544)
- the compound promotes the reaction [ABCB11 protein results in increased transport of Taurodeoxycholic Acid] (PMID 35101544)
- the compound inhibits the reaction [Tetrachlorodibenzodioxin results in increased activity of AHR protein] (PMID 19269596)
- the compound inhibits the reaction [cobaltous chloride results in increased expression of HIF1A protein] (PMID 21457705)
- cobaltous chloride promotes the reaction [the compound affects the localization of RELA protein] (PMID 21457705)
- the compound inhibits the reaction [SLC22A6 protein results in increased uptake of p-Aminohippuric Acid] (PMID 28890383)
- the compound metabolite inhibits the reaction [SLC22A6 protein results in increased uptake of Methotrexate] (PMID 28890383)
- the compound metabolite inhibits the reaction [SLC22A6 protein results in increased uptake of p-Aminohippuric Acid] (PMID 28890383)
- the compound inhibits the reaction [SLC22A8 protein results in increased uptake of estrone sulfate] (PMID 28890383)
- the compound metabolite inhibits the reaction [SLC22A8 protein results in increased uptake of estrone sulfate] (PMID 28890383)
- the compound metabolite inhibits the reaction [SLC22A8 protein results in increased uptake of Methotrexate] (PMID 28890383)

Effects on cell and tissue processes:
- the compound results in increased apoptotic process, in Liver, Cell Line (PMID 31436023)
- the compound results in decreased cellular metabolic process, in Liver, Cell Line (PMID 31436023)
- Ketoglutaric Acids inhibits the reaction [the compound results in decreased DNA dealkylation involved in DNA repair], in Cell-Free System (PMID 31088072)
- the compound results in decreased DNA dealkylation involved in DNA repair, in Cell-Free System (PMID 31088072)
- [the compound results in decreased DNA dealkylation involved in DNA repair] which results in increased abundance of 1-methyladenine, in Cell-Free System (PMID 31088072)
- [the compound results in decreased DNA dealkylation involved in DNA repair] which results in increased abundance of 3-methylcytosine, in Cell-Free System (PMID 31088072)
- the compound results in increased lipid catabolic process, in Liver, Cell Line (PMID 31436023)
- [the compound results in increased lipid catabolic process] which results in increased abundance of Malondialdehyde, in Liver, Cell Line (PMID 31436023)
- the compound results in decreased melatonin metabolic process, in Microsomes, Liver (PMID 27633141)
- the compound results in decreased melatonin metabolic process, in Hepatocytes, Cells, Cultured (PMID 27633141)
- the compound results in increased reactive oxygen species biosynthetic process, in Liver, Cell Line, Intracellular Space (PMID 31436023)
- the compound affects regulation of mitochondrial membrane potential, in Liver, Cell Line (PMID 31436023)
- the compound results in decreased superoxide dismutase activity, in Liver, Cell Line (PMID 31436023)

Compound: rhein (MeSH C020491)
